MNXR114284: 6-aminohexanoate-oligomer endohydrolase

Reaction: N-(6-aminohexanoyl)-6-aminohexanoate (MNXM2137) = N-(6-aminohexanoyl)-6-aminohexanoic acid zwitterion (MNXM729277)
Mass and charge balanced.
Compounds:
- N-(6-aminohexanoyl)-6-aminohexanoate (MNXM2137; chebi:58798), C12H24N2O3, charge 0, SMILES [NH3+]CCCCCC(=O)NCCCCCC(=O)[O-]
- N-(6-aminohexanoyl)-6-aminohexanoic acid zwitterion (MNXM729277; chebi:78629), C12H24N2O3, charge 0, SMILES [NH3+]CCCCCC(=O)NCCCCCC(=O)[O-]
EC numbers: 3.5.1.117 (6-aminohexanoate-oligomer endohydrolase); 3.5.1.46 (6-aminohexanoate-oligomer exohydrolase)

The same reaction in each source database:
- KEGG R10979: [N-(6-Aminohexanoyl)]n <=> N-(6-Aminohexanoyl)-6-aminohexanoate
